a cis,cis-delta13,31-3-oxo-C50:2-[acp] (cpd28399) in ModelSEED biochemistry

formula C64H118N3O10PR2S, charge 0; SMILES *[NH2+][C@@H](COP(=O)([O-])OCC(C)(C)[C@@H](O)C(=O)NCCC(=O)NCCSC(=O)CC(=O)CCCCCCCCC/C=C\CCCCCCCCCCCCCCCC/C=C\CCCCCCCCCCCCCCCCCC)C(*)=O

Synonyms: cis-cis-D13-31-3-oxo-C50-2-ACPs

MetaCyc cis-cis-D13-31-3-oxo-C50-2-ACPs

Formed in:
- Malonyl-acyl-carrierprotein- + a cis,cis-delta11,29-C48:2-[acp] <=> CO2 + Holo-ACP-Synthases + a cis,cis-delta13,31-3-oxo-C50:2-[acp] (rxn26534, EC 2.3.1.179)
- Malonyl-acyl-carrierprotein- + a cis,cis-delta11,29-C48:2-[acp] <=> CO2 + ACP + a cis,cis-delta13,31-3-oxo-C50:2-[acp] (rxn44011)
Consumed in:
- NADPH + H+ + a cis,cis-delta13,31-3-oxo-C50:2-[acp] <=> NADP + a cis,cis-delta13,31-3-hydroxyC50:2-[acp] (rxn26535, EC 1.1.1.100)